Kiss1r (MGI:MGI:2148793)
GO-CAM causal activity model. Organism: Mus musculus.

Annotated activities:
- Kiss1r has G protein-coupled peptide receptor activity [PMID 11414709]
- Kiss1r has G protein-coupled receptor activity [PMID 11414709]
- Kiss1r acts causally upstream of or within signal transduction [PMID 11414709]
- Kiss1r acts causally upstream of or within negative regulation of cell migration [PMID 12359743]
- Kiss1r acts causally upstream of or within negative regulation of cell population proliferation [PMID 12359743]
- Kiss1r has protein binding; input Kiss1 [PMID 12359743]
Other statements:
- Kiss1r (located in cell surface) [PMID 12359743]
- Kiss1r (located in cilium) [PMID 28154160]
- Kiss1r (located in plasma membrane) [PMID 11414709]